EC 3.4.14.2: dipeptidyl-peptidase II (BRENDA) (part 3 of 3)
Reaction: release of an N-terminal dipeptide, Xaa-Yaa-/-, preferentially when Yaa is Ala or Pro. Substrates are oligopeptides, preferentially tripeptides
Subunits in Sus scrofa: dimer (2 * 54000, SDS-PAGE) [Eisenhauer 1986]; trimer (3 * 58000, SDS-PAGE in absence of 2-mercaptoethanol) [Huang 1996]; trimer (3 * 61000, SDS-PAGE in presence of 2-mercaptoethanol) [Huang 1996]
Molecular weight in Sus scrofa: 54000 Da (2 * 54000, SDS-PAGE) [Eisenhauer 1986]; 58000 Da (3 * 58000, SDS-PAGE in absence of 2-mercaptoethanol) [Huang 1996]; 61000 Da (3 * 61000, SDS-PAGE in presence of 2-mercaptoethanol) [Huang 1996]; 185000 Da (gel filtration) [Huang 1996]; 200000 Da (non-denaturing PAGE) [Huang 1996]; 58000 Da (SDS-PAGE, subunit enzyme from skeletal muscle and seminal plasma) [Maes 2007]; 98000 Da (gel filtration, enzyme from spleen) [Maes 2007]; 110000 Da (gel filtration, enzyme from ovary) [Maes 2007]
pH optimum in Sus scrofa: 5-6 [Eisenhauer 1986]; 6 [Huang 1996]; 5.5 (assay at) [Stoeckel-Maschek 2000]; 5-6 (enzyme from ovary) [Maes 2007]; 5.5 (enzyme from spleen and skeletal muscle) [Maes 2007]; 6 (enzyme from seminal plasma) [Maes 2007]
pH range in Sus scrofa: 5-6 [Maes 2007]
Temperature optimum in Sus scrofa: 30 °C (assay at) [Stoeckel-Maschek 2000]
pI in Sus scrofa: 4.8 (isoelectric focusing, enzyme from spleen and ovary) [Maes 2007]; 6.1 (isoelectric focusing, enzyme from seminal plasma) [Maes 2007]
pH stability in Sus scrofa: 4 (25°C, 24 h, 50% loss of activity) [Eisenhauer 1986]; 5-7 (25°C, 72 h, stable) [Eisenhauer 1986]; 3.5-10 (4°C, 24 h, stable) [Huang 1996]
Thermal stability in Sus scrofa: 55 °C (30 min, stable up to) [Huang 1996]; 50 °C (stable up to 50°C) [Maes 2007]
Stability in Sus scrofa: resistant against several repeated cycles of freezing and thawing [Huang 1996]
Storage in Sus scrofa: -30°C, stable for at least several months [Huang 1996]
Purification in Sus scrofa: ammonium sulfate precipitation and anion exchange chromatography [Sentandreu 2007b]
Names used in Sus scrofa: dipeptidyl peptidase II [Stoeckel-Maschek 2000, Maes 2007]; DP II [Stoeckel-Maschek 2000]; enzyme belongs to the Pro-X carboxypeptidase family S28 [Stoeckel-Maschek 2000]; brain dipeptidyl aminopeptidase A [Maes 2007]; carboxytripeptidase [Maes 2007]; dipeptidyl aminopeptidase II [Maes 2007]; dipeptidyl arylamidase II [Maes 2007]; DPP7 [Maes 2007]; DPPII [Maes 2007]; DPPV [Maes 2007]; QPP [Maes 2007]; quiescent cell proline dipeptidase [Maes 2007]; dipeptidyl peptidase [Sentandreu 2007b]; DPP [Sentandreu 2007b]

Protein in Bos taurus: studied in [McDonald 1980, McDonald 1968a, McDonald 1968b, Maes 2007]
Natural substrates and products in Bos taurus: Arg-Pro-Lys-Pro + H2O -> Arg-Pro + Lys-Pro (fragments of substance P) [Maes 2007]; bradykinin + H2O -> ? [Maes 2007]; casomorphin + H2O -> ? [Maes 2007]; Substance P + H2O -> ? [Maes 2007]
Substrates and products in Bos taurus: Lys-Ala-2-naphthylamide + H2O -> Lys-Ala + 2-naphthylamine [McDonald 1980, McDonald 1968a, McDonald 1968b]; Lys-Ala-Ala + H2O -> Lys-Ala + Ala [McDonald 1980]; Lys-Ala-Pro + H2O -> Lys-Ala + Pro [McDonald 1980]; Lys-Pro-2-(4-methoxy)-naphthylamide + H2O -> ? [McDonald 1980]; Lys-Pro-2-naphthylamide + H2O -> Lys-Pro + 2-naphthylamine [McDonald 1980]; Pro and Arg are the preferred penultimate residues [McDonald 1980]; Ala-Ala-2-naphthylamide + H2O -> Ala-Ala + 2-naphthylamine [McDonald 1968a, McDonald 1968b]; Leu-Ala-2-naphthylamide + H2O -> Leu-Ala + 2-naphthylamine [McDonald 1968a, McDonald 1968b]; (Ala)3 + H2O -> ? (L-Ala3) [McDonald 1968b]; Arg-Ala-2-naphthylamide + H2O -> Arg-Ala + 2-naphthylamine [McDonald 1968b]; Lys-Ala-OCH3 + H2O -> ? [McDonald 1968b]; Met-Met-Ala + H2O -> Met-Met + Ala [McDonald 1968b]; Met-Met-Met + H2O -> Met-Met + Met [McDonald 1968b]; no hydrolysis occurs if either the carboxyl group or the amino group of otherwise susceptible tripeptides is blocked. Tetrapeptides, tripeptide esters and dipeptides are not attacked [McDonald 1968b]; Ser-Met-Gln + H2O -> Ser-Met + Gln [McDonald 1968b]; Ser-Met-Glu + H2O -> Ser-Met + Glu [McDonald 1968b]; Ser-Met-OCH3 + H2O -> ? [McDonald 1968b]; Ala and Pro are the preferred residues in the P1 position [Maes 2007]
Inhibitors (-) in Bos taurus: 4-Chloromercuriphenylsulfonate [McDonald 1980]; Hg2+ (HgCl2) [McDonald 1980]; hyamine 10-X [McDonald 1980, Maes 2007]; Lys-Ala chloromethyl ketone (0.1 mM, complete inhibition, active-site-directed inhibitor) [McDonald 1980]; Na+ [McDonald 1980, Maes 2007]; p-Nitrophenyl-p-guanidinobenzoate [McDonald 1980]; puromycin [McDonald 1980, McDonald 1968b]; Tris [McDonald 1980, McDonald 1968b]; K+ (inhibition by cations increases with the size of the ion) [McDonald 1968a]; Li+ (inhibition by cations increases with the size of the ion) [McDonald 1968a]; Na+ (inhibition by cations increases with the size of the ion) [McDonald 1968a]; puromycin (1 mM, 76% inhibition; inhibition by cations increases with the size of the ion) [McDonald 1968a]; puromycin aminonucleoside (inhibition by cations increases with the size of the ion) [McDonald 1968a]; Tris (50 mM, 96% inhibition; inhibition by cations increases with the size of the ion) [McDonald 1968a]; (D-Ala)3 (5 mM, 30% inhibition of hydrolysis of (L-Ala)3, noncompetitive) [McDonald 1968b]; ammonium sulfate [Maes 2007]; benzethonium chloride [Maes 2007]; Cd2+ (moderate inhibition) [Maes 2007]; cetyltrimethylammonium bromide [Maes 2007]; Co2+ (moderate inhibition) [Maes 2007]; Cu2+ (significant inhibition) [Maes 2007]; diaminobutyric acid-piperidide [Maes 2007]; diisopropyl fluorophosphate [Maes 2007]; epostatin [Maes 2007]; epsilon-Z-Lys-Pro (competitive inhibitor) [Maes 2007]; Fe2+ (significant inhibition) [Maes 2007]; Hg2+ (significant inhibition) [Maes 2007]; histamine [Maes 2007]; K+ [Maes 2007]; Li+ [Maes 2007]; Lys-Ala-CH2Cl (inhibitory at 0.1 mM) [Maes 2007]; lysyl-piperidide [Maes 2007]; not inhibited by N-ethylmaleimide, p-chloromercuribenzoate, iodoacetate, iodoacetamide, beta-mercaptoethanol, cysteine, EDTA, EGTA, o-phenanthroline, or dithiothreitol [Maes 2007]; N-4(chlorobenzyl)-4-oxo-4-(1-piperidinyl)-1,3-(S)-butanediamine dihydrochloride [Maes 2007]; Pb2+ (moderate inhibition) [Maes 2007]; Phenylmethylsulfonylfluoride [Maes 2007]; sodium deoxycholate [Maes 2007]; Zn2+ (moderate inhibition) [Maes 2007]
Localisation in Bos taurus: lysosome [Maes 2007]
Source tissue in Bos taurus: dental pulp [McDonald 1980, Maes 2007]; hypophysis [McDonald 1968a, McDonald 1968b]; brain [Maes 2007]; pituitary gland [Maes 2007]
Post-translational modification in Bos taurus: glycoprotein (glycosylation is necessary for enzyme activity) [Maes 2007]
Subunits in Bos taurus: dimer [Maes 2007]
Molecular weight in Bos taurus: 130000 Da (gel filtration) [McDonald 1968b, Maes 2007]
pH optimum in Bos taurus: 4.2-5.3 (hydrolysis of tripeptides) [McDonald 1980]; 5-5.7 (hydrolysis of 2-naphthylamide derivatives) [McDonald 1980]; 5.5 (hydrolysis of Lys-Ala-2-naphthylamide) [McDonald 1968a]; 7-7.5 (hydrolysis of Ala-2-naphthylamide) [McDonald 1968a]; 4.5 (hydrolysis of tripeptides) [McDonald 1968b]; 5.5 (hydrolysis of dipeptide arylamides or dipeptide esters) [McDonald 1968b]; 5.5 [Maes 2007]
pH range in Bos taurus: 5-6 [Maes 2007]
Thermal stability in Bos taurus: 50 °C (stable up to 50°C) [Maes 2007]
Names used in Bos taurus: brain dipeptidyl aminopeptidase A [Maes 2007]; carboxytripeptidase [Maes 2007]; dipeptidyl aminopeptidase II [Maes 2007]; dipeptidyl arylamidase II [Maes 2007]; dipeptidyl peptidase II [Maes 2007]; DPP7 [Maes 2007]; DPPII [Maes 2007]; DPPV [Maes 2007]; QPP [Maes 2007]; quiescent cell proline dipeptidase [Maes 2007]

Protein in Cavia porcellus: multiple isoforms [DiCarlantonio 1986]; studied in [Gossrau 1980]
Substrates and products in Cavia porcellus: (Ala)3 + H2O -> ? [DiCarlantonio 1986]; Lys-Ala-2-(4-methoxy)-naphthylamide Lys-Ala-4-methoxy-2-naphthylamide + H2O -> ? [DiCarlantonio 1986]; Ala-Pro-2-(4-methoxy)-naphthylamine + H2O -> ? [Gossrau 1980]; Lys-Pro-2-(4-methoxy)-naphthylamine + H2O -> ? [Gossrau 1980]
Inhibitors (-) in Cavia porcellus: Cu2+ (10 mM CuSO4, 23% inhibition) [DiCarlantonio 1986]; K+ (50 mM KCl, 42% inhibition) [DiCarlantonio 1986]; Na+ (10 mM NaCl, 38% inhibition) [DiCarlantonio 1986]; p-Nitrophenyl-p-guanidinobenzoate (1 mM, 43% inhibition) [DiCarlantonio 1986]; phenylmethylsulfonyl fluoride (1 mM, 15% inhibition) [DiCarlantonio 1986]; Tris (50 mM, 97% inhibition) [DiCarlantonio 1986]; Tris [Gossrau 1980]
Specific activity in Cavia porcellus: 27.4 µmol/min/mg [DiCarlantonio 1986]
Source tissue in Cavia porcellus: testis [DiCarlantonio 1986, Gossrau 1980]; cerebellum [Gossrau 1980]; colon [Gossrau 1980]; duodenum [Gossrau 1980]; epididymis [Gossrau 1980]; heart [Gossrau 1980]; ileum [Gossrau 1980]; jejunum [Gossrau 1980]; kidney [Gossrau 1980]; liver [Gossrau 1980]; lung [Gossrau 1980]; ovary [Gossrau 1980]; pancreas [Gossrau 1980]; seminal vesicle [Gossrau 1980]; spleen [Gossrau 1980]; stomach [Gossrau 1980]; telencephalon [Gossrau 1980]; uterus [Gossrau 1980]
Subunits in Cavia porcellus: dimer (2 * 64000-66000, SDS-PAGE) [DiCarlantonio 1986]
Molecular weight in Cavia porcellus: 135000 Da (gel filtration) [DiCarlantonio 1986]
pH optimum in Cavia porcellus: 4.5 (hydrolysis of (Ala)3) [DiCarlantonio 1986]; 5.5 (hydrolysis of Lys-Ala-4-methyoxy-2-naphthylamine or Lys-Ala-2-naphthylamide) [Gossrau 1980]; 7.5-8.2 (hydrolysis of Gly-Pro-2-naphthylamide or Gly-Pro-2-(4-methoxy)-naphthylamide) [Gossrau 1980]
pH range in Cavia porcellus: 3.7-5.8 (pH 3.5: about 85% of maximal activity, pH 5.8: about 45% of maximal activity) [DiCarlantonio 1986]
Purification in Cavia porcellus: partial, multiple isoforms [DiCarlantonio 1986]

Protein in Odoribacter splanchnicus: studied in [MacFarlane 1997]
Substrates and products in Odoribacter splanchnicus: azocasein + H2O -> ? [MacFarlane 1997]; Gly-Pro-2-naphthylamide + H2O -> Gly-Pro + 2-naphthylamine [MacFarlane 1997]; Gly-Pro-4-nitroanilide + H2O -> Gly-Pro + 4-nitroaniline [MacFarlane 1997]; Val-Ala-4-nitroanilide + H2O -> Val-Ala + 4-nitroaniline [MacFarlane 1997]
Inhibitors (-) in Odoribacter splanchnicus: iodoacetate [MacFarlane 1997]; phenylmethylsulfonyl fluoride (5 mM, about 80% inhibition) [MacFarlane 1997]; thimerosal [MacFarlane 1997]
Source tissue in Odoribacter splanchnicus: the enzyme is largely cell-associated during exponential growth in batch culture, but is progressively released by the bacteria before the cells enter stationary phase. The enzyme is completely cell-bound during growth in continuous culture [MacFarlane 1997]
Subunits in Odoribacter splanchnicus: dimer (2 * 80000, SDS-PAGE) [MacFarlane 1997]
Molecular weight in Odoribacter splanchnicus: 80000 Da (2 * 80000, SDS-PAGE) [MacFarlane 1997]; 160000 Da (gel filtration) [MacFarlane 1997]
pH optimum in Odoribacter splanchnicus: 7.5-8.2 [MacFarlane 1997]
Names used in Odoribacter splanchnicus: GPA [MacFarlane 1997]

Protein in Mus musculus: studied in [Gossrau 1980, Tye 2009, Bista 2008]
Substrates and products in Mus musculus: Ala-Pro-2-(4-methoxy)-naphthylamine + H2O -> ? [Gossrau 1980]; Lys-Pro-2-(4-methoxy)-naphthylamine + H2O -> ? [Gossrau 1980]
Activators (+) in Mus musculus: the Dpp2 gene is transcriptionally activated by Kruppel-like factor 2 and TOB1 [Bista 2008]
Localisation in Mus musculus: lysosome [Tye 2009]
Source tissue in Mus musculus: enamel organ [Tye 2009]; tooth [Tye 2009]; lymphocyte [Bista 2008]; NIH-3T3 cell [Bista 2008]
Names used in Mus musculus: dipeptidyl peptidase II [Tye 2009]; DPP II [Tye 2009]; dipeptidyl peptidase 2 [Bista 2008]; DPP2 [Bista 2008]

Protein in Streptomyces sp.: WM-23 [Murao 1994]
Substrates and products in Streptomyces sp.: Ala-Ala-Phe-OH + H2O -> Ala-Ala + Phe-OH [Murao 1994]; Ala-Phe-4-nitroanailide + H2O -> Ala-Phe + 4-nitroaniline [Murao 1994]; Val-Ala-Phe-OH + H2O -> Val-Ala + Phe-OH [Murao 1994]
Inhibitors (-) in Streptomyces sp.: phenylmethylsulfonyl fluoride [Murao 1994]
Localisation in Streptomyces sp.: extracellular [Murao 1994]
Source tissue in Streptomyces sp.: culture filtrate [Murao 1994]
Subunits in Streptomyces sp.: x * 37000, SDS-PAGE [Murao 1994]
Molecular weight in Streptomyces sp.: 37000 Da (x * 37000, SDS-PAGE) [Murao 1994]
pH optimum in Streptomyces sp.: 7 [Murao 1994]
Temperature optimum in Streptomyces sp.: 52 °C [Murao 1994]
pH stability in Streptomyces sp.: 5-7.5 (stable) [Murao 1994]
Thermal stability in Streptomyces sp.: 50 °C (stable) [Murao 1994]

Protein in Oryctolagus cuniculus: studied in [Sannes 1983]
Natural substrates and products in Oryctolagus cuniculus: the enzyme contributes to the alveolar macrophage's proteolytic capabilities [Sannes 1983]
Substrates and products in Oryctolagus cuniculus: Lys-Pro-2-(4-methoxy)-naphthylamine + H2O -> ? [Sannes 1983]
Source tissue in Oryctolagus cuniculus: macrophage (alveolar macrophages) [Sannes 1983]

Protein in Streptomyces sp. WM-23: WM-23 [Murao 1994]
Substrates and products in Streptomyces sp. WM-23: Ala-Ala-Phe-OH + H2O -> Ala-Ala + Phe-OH [Murao 1994]; Ala-Phe-4-nitroanailide + H2O -> Ala-Phe + 4-nitroaniline [Murao 1994]; Val-Ala-Phe-OH + H2O -> Val-Ala + Phe-OH [Murao 1994]

Protein in Dictyostelium discoideum: studied in [Chan 1985]
Substrates and products in Dictyostelium discoideum: Lys-Arg-2-naphthylamide + H2O -> Lys-Arg + 2-naphthylamine [Chan 1985]

References:
[Chan 1985] Chan, S.A.T.; Toursarkissian, K.; Sweeny, J.P.; Jones, T.H.D. Dipeptidyl-aminopeptidases and aminopeptidases in Dictyostelium discoideum (1985), Biochem. Biophys. Res. Commun., 127, 962-968.
[MacFarlane 1997] MacFarlane, S.; MacFarlane, G.T. Formation of a dipeptidyl arylamidase by Bacteroides splanchnicus NCTC 10825 with specificities towards glycylprolyl-x and valylalanine-x substrates (1997), J. Med. Microbiol., 46, 547-555.
[DiCarlantonio 1986] DiCarlantonio, G.; Talbot, P.; Dudenhausen, E. Partial purification and characterization of dipeptidyl peptidase II (DPP II) from guinea pig testes (1986), Gamete Res., 15, 161-175.
[Eisenhauer 1986] Eisenhauer, D.A.; McDonald, J.K. A novel dipeptidyl peptidase II from the porcine ovary. Purification and characterization of a lysosomal serine protease showing enhanced specificity for prolyl bonds (1986), J. Biol. Chem., 261, 8859-8865.
[McDonald 1980] McDonald, J.K.; Schwabe, C. Dipeptidyl peptidase II of bovine dental pulp. Initial demonstration and characterization as a fibroblastic, lysosomal peptidase of the serine class active on collagen-related peptides (1980), Biochim. Biophys. Acta, 616, 68-81.
[Gossrau 1980] Gossrau, R.; Lojda, Z. Study on dipeptidylpeptidase II (DPP II) (1980), Histochemistry, 70, 53-76.
[McDonald 1968a] McDonald, J.K.; Reilly, T.J.; Zeitman, B.B.; Ellis, S. Dipeptidyl arylamidase II of the pituitary. Properties of lysylalanyl-beta-naphthylamide hydrolysis: inhibition by cations, distribution in tissues, and subcellular localization (1968), J. Biol. Chem., 243, 2028-2037.
[McDonald 1968b] McDonald, J.K.; Leibach, F.H.; Grindeland, R.E.; Ellis, S. Purification of dipeptidyl aminopeptidase II (dipeptidyl arylamidase II) of the anterior pituitary gland (1968), J. Biol. Chem., 243, 4143-4150.
[Sannes 1983] Sannes, P.L. Subcellular localization of dipeptidyl peptidases II and IV in rat and rabbit alveolar macrophages (1983), J. Histochem. Cytochem., 31, 684-690.
[Huang 1996] Huang, K.; Takagaki, M.; Kani, K.; Ohkubo, I. Dipeptidyl peptidase II from porcine seminal plasma: purification, characterization, and its homology to granzymes, cytosolic cell proteinases (CCP 1-4) (1996), Biochim. Biophys. Acta, 1290, 149-156.
[Murao 1994] Murao, S.; Kitade, T.; Oyama, H.; Shin, T. Isolation and characterization of a dipeptidyl aminopeptidase from Streptomyces sp. WM-23 (1994), Biosci. Biotechnol. Biochem., 58, 1545-1546.
[Stoeckel-Maschek 2000] Stoeckel-Maschek, A.; Mrestani-Klaus, C.; Stiebitz, B.; Demuth, H.U.; Neubert, K. Thioxo amino acid pyrrolidides and thiazolidides: new inhibitors of proline specific peptidases (2000), Biochim. Biophys. Acta, 1479, 15-31.
[Maes 2007] Maes, M.B.; Scharpe, S.; De Meester, I. Dipeptidyl peptidase II (DPPII), a review (2007), Clin. Chim. Acta, 380, 31-49.
[Sentandreu 2007b] Sentandreu, M.A.; Toldra, F. Evaluation of ACE inhibitory activity of dipeptides generated by the action of porcine muscle dipeptidyl peptidases (2007), Food Chem., 102, 511-515.
[Tye 2009] Tye, C.E.; Lorenz, R.L.; Bartlett, J.D. Lysosomal protease expression in mature enamel (2009), Cells Tissues Organs, 189, 111-114.
[Bista 2008] Bista, P.; Mele, D.A.; Baez, D.V.; Huber, B.T. Lymphocyte quiescence factor Dpp2 is transcriptionally activated by KLF2 and TOB1 (2008), Mol. Immunol., 45, 3618-3623.